diacylglycerol and triacylglycerol biosynthesis

Organisms with evidence: Saccharomyces cerevisiae, Arabidopsis thaliana, Escherichia coli str. K-12 substr. MG1655, Homo sapiens, Limnanthes douglasii, Petunia x hybrida, Acinetobacter baylyi ADP1
Source: MetaCyc

Reaction steps:
1. CTP + a 1,2-diacyl-sn-glycerol => CDP + a 1,2-diacyl-sn-glycerol 3-phosphate + H+ (EC 2.7.1.174; RXN-12959)
   enzyme: diacylglycerol kinase (CTP) [Saccharomyces cerevisiae], encoded by DGK1 (YOR311C)
   follows step 4
2. an acyl-CoA + sn-glycerol 3-phosphate => a 1-acyl-sn-glycerol 3-phosphate + coenzyme A (EC 2.3.1.15; RXN-1381)
   enzyme: glycerol-3-phosphate O-acyltransferase [Arabidopsis thaliana], encoded by GPAT9 (At5g60620)
   enzyme: acyl-CoA:sn-glycerol-3-phosphate 1-O-acyltransferase [Escherichia coli], encoded by plsB (b4041); activated by Mg2+, spermidine; inhibited by L-glyceraldehyde 3-phosphate (competitive), 3,4,-dihydroxybutylphosphonate (mixed), ACP-MONOMER, DL-glyceraldehyde 3-phosphate (mixed), 1,3-propanediol-P (mixed), coenzyme A, diacetyl, phenylglyoxal, ethyleneglycol phosphate (mixed), glycerone phosphate (mixed), phosphate (competitive); located in inner membrane (sensu Gram-negative Bacteria)
   enzyme: glycerol-3-phosphate-O-acyltransferase [Saccharomyces cerevisiae], encoded by SCT1 (YBL011W), GPT2 (YKR067W)
   enzyme: glycerol 3-phosphate acyltransferase [Homo sapiens], encoded by GPAM (Q9HCL2); located in plasma membrane (sensu Animalia), mitochondrial inner membrane, mitochondrial outer membrane, mitochondrion
3. an acyl-CoA + a 1-acyl-sn-glycerol 3-phosphate => a 1,2-diacyl-sn-glycerol 3-phosphate + coenzyme A (EC 2.3.1.51; RXN-1623)
   enzyme: lysophosphatidate acyltransferase, gene not recorded
   enzyme: 1-acyl-sn-glycerol-3-phosphate acyltransferase epsilon [Homo sapiens], encoded by AGPAT5 (Q9NUQ2); located in membrane
   enzyme: 1-acyl-sn-glycerol-3-phosphate acyltransferase gamma [Homo sapiens], encoded by AGPAT3 (UNQ759/PRO1490)
   enzyme: acyl-CoA:1-acyl-sn-glycerol-3-phosphate 2-O-acyltransferase [Escherichia coli], encoded by plsC (b3018); located in inner membrane (sensu Gram-negative Bacteria)
   enzyme: 1-acyl-sn-glycerol-3-phosphate acyltransferase beta [Homo sapiens], encoded by AGPAT2 (O15120); located in membrane
   enzyme: 1-acyl-sn-glycerol-3-phosphate acyl transferase [Saccharomyces cerevisiae], encoded by SLC1 (YDL052C)
   enzyme: 1-acyl-sn-glycerol-3-phosphate acyltransferase delta [Homo sapiens], encoded by AGPAT4 (UNQ499/PRO1016)
   enzyme: 1-acyl-sn-glycero-3-phosphate acyltransferase [Homo sapiens], encoded by AGPAT1 (Q99943); located in endoplasmic reticulum membrane
   enzyme: lysophosphatidate acyltransferase [Limnanthes douglasii], encoded by LAT1, LAT2
4. a 1,2-diacyl-sn-glycerol 3-phosphate + H2O => a 1,2-diacyl-sn-glycerol + phosphate (EC 3.1.3.4; PHOSPHATIDATE-PHOSPHATASE-RXN)
   enzyme: phosphatidate phosphatase [Saccharomyces cerevisiae], encoded by DPP1 (YDR284C); inhibited by Mg2+, Ca2+, Mn2+, a 1,2-diacyl-sn-glycerol 3-diphosphate (competitive); located in vacuolar membrane
   enzyme: phosphatidate phosphatase [Homo sapiens], encoded by PLPP4 (Q5VZY2); inhibited by N-ethylmaleimide
   enzyme: phosphatidate phosphatase [Arabidopsis thaliana], encoded by LPP2 (At1g15080), LPP1 (At2g01180); inhibited by N-ethylmaleimide
   enzyme: phosphatidate phosphatase [Saccharomyces cerevisiae], encoded by LPP1 (YDR503C); located in plasma membrane (sensu Fungi)
   enzyme: phosphatidate phosphatase [Saccharomyces cerevisiae], encoded by PAH1 (YMR165C); inhibited by a CDP-diacylglycerol, a triacyl-sn-glycerol, a 1,2-diacyl-sn-glycerol
   follows step 1
5. an acyl-CoA + a 1,2-diacyl-sn-glycerol => a triacyl-sn-glycerol + coenzyme A (EC 2.3.1.20; DIACYLGLYCEROL-O-ACYLTRANSFERASE-RXN)
   enzyme: acyl-CoA:1,2-diacyl-sn-glycerol O-acyltransferase [Petunia x hybrida], encoded by WS1 (A3QME3)
   enzyme: acyl-CoA:diacylglycerol acyltransferase [Arabidopsis thaliana], encoded by TAG1 (At2g19450)
   enzyme: acyl-CoA diacylglycerol acyltransferase [Acinetobacter sp. ADP1], encoded by atfA (ACIAD0832)
   enzyme: acyl-CoA:diacylglycerol acyltransferase [Saccharomyces cerevisiae], encoded by DGA1 (YOR245C); activated by Mg2+, K+
6. a phosphatidylcholine + a 1,2-diacyl-sn-glycerol => a triacyl-sn-glycerol + a 1-acyl-sn-glycero-3-phosphocholine (EC 2.3.1.158; RXN-1641)
   enzyme: phospholipid:diacylglycerol acyltransferase, gene not recorded
   enzyme: phospholipid:diacylglycerol acyltransferase [Arabidopsis thaliana], encoded by AT5G13640 (At5g13640)
   enzyme: phospholipid: lyso-phosphatidylcholine acyltransferase [Saccharomyces cerevisiae], encoded by TAZ1 (YPR140W)
   follows step 4
7. 2 1,2-diacyl-sn-glycerol <=> a triacyl-sn-glycerol + a 2-acylglycerol (EC 2.3.1.-; RXN-12383)
   enzyme: diacylglycerol transacylase, gene not recorded
   follows step 4

Genes (26): DGK1, GPAT9, plsB, SCT1, GPT2, GPAM, AGPAT5, AGPAT3, plsC, AGPAT2, SLC1, AGPAT4, AGPAT1, LAT1, LAT2, DPP1, PLPP4, LPP2, LPP1, PAH1, WS1, TAG1, atfA, DGA1, AT5G13640, TAZ1

Identifier: TRIGLSYN-PWY
Synonyms: triglyceride biosynthesis; Kennedy pathway; TAG biosynthesis
Pathway class: Fatty Acid and Lipid Biosynthesis
Linked pathways: a triacyl-sn-glycerol -> triacylglycerol degradation
Expected taxonomic range: Eukaryota
